Biosynthesis of koraiol in Fusarium fujikuroi IMI 58289

Organism: Fusarium fujikuroi IMI 58289 (NCBI taxon 1279085)
Biosynthetic class: terpene
Locus: HF679030.1, positions 2313680-2315399
Annotation: completeness unknown, quality questionable.

Compounds
koraiol: C15H26O, 222.1984 Da; SMILES CC1(CC2C1CCC(C3C2(CC3)C)(C)O)C

Genes, in cluster order
FFUJ_12585 (CCT72694.1; 365 aa, + strand): related to pentalenene synthase. predicted role: biosynthetic; domains Terpene_synth_C

References: PMID 23335243